A mathematical model

Compartments: default_compartment (size 1e-18); geometry (size 1e-12)

Species
- PKC_slash_PKC_minus_Ca [geometry]: initial 3.72083e-17
- PKC_slash_PKC_minus_DAG_minus_AA_star_ [geometry]: initial 4.91367e-18
- PKC_slash_PKC_minus_Ca_minus_AA_star_ [geometry]: initial 1.75e-16
- PKC_slash_PKC_minus_Ca_minus_memb_star_ [geometry]: initial 1.3896e-17
- PKC_slash_PKC_minus_DAG_minus_memb_star_ [geometry]: initial 9.43517e-21
- PKC_slash_PKC_minus_basal_star_ [geometry]: initial 0.02
- PKC_slash_PKC_minus_AA_star_ [geometry]: initial 1.81333e-17
- PKC_slash_PKC_minus_Ca_minus_DAG [geometry]: initial 8.46317e-23
- PKC_slash_PKC_minus_DAG [geometry]: initial 1.16102e-16
- PKC_slash_PKC_minus_DAG_minus_AA [geometry]: initial 2.51883e-19
- PKC_slash_PKC_minus_cytosolic [geometry]: initial 1
- AA [geometry]: initial 0
- PKC_minus_active_slash_PKC_minus_act_minus_raf_slash_PKC_minus_act_minus_raf_cplx [geometry]: initial 0
- PKC_minus_active_slash_PKC_minus_inact_minus_GAP_slash_PKC_minus_inact_minus_GAP_cplx [geometry]: initial 0
- PKC_minus_active_slash_PKC_minus_act_minus_GEF_slash_PKC_minus_act_minus_GEF_cplx [geometry]: initial 0
- MAPK_slash_craf_minus_1 [geometry]: initial 0.2
- MAPK_slash_craf_minus_1_star_ [geometry]: initial 0
- MAPK_slash_MAPKK [geometry]: initial 0.18
- MAPK_slash_MAPK [geometry]: initial 0.36
- MAPK_slash_craf_minus_1_star__star_ [geometry]: initial 0
- MAPK_slash_MAPK_minus_tyr [geometry]: initial 0
- MAPK_slash_MAPKK_star_ [geometry]: initial 0
- MAPK_slash_MAPKK_star__slash_MAPKKtyr_slash_MAPKKtyr_cplx [geometry]: initial 0
- MAPK_slash_MAPKK_star__slash_MAPKKthr_slash_MAPKKthr_cplx [geometry]: initial 0
- MAPK_slash_MAPKK_minus_ser [geometry]: initial 0
- MAPK_slash_Raf_minus_GTP_minus_Ras_star_ [geometry]: initial 0
- MAPK_slash_Raf_minus_GTP_minus_Ras_star__slash_Raf_minus_GTP_minus_Ras_star__dot_1_slash_Raf_minus_GTP_minus_Ras_star__dot_1_cplx [geometry]: initial 0
- MAPK_slash_Raf_minus_GTP_minus_Ras_star__slash_Raf_minus_GTP_minus_Ras_star__dot_2_slash_Raf_minus_GTP_minus_Ras_star__dot_2_cplx [geometry]: initial 0
- MAPK_star_ [geometry]: initial 0
- MAPK_star__slash_MAPK_star__minus_feedback_slash_MAPK_star__minus_feedback_cplx [geometry]: initial 0
- MAPK_star__slash_MAPK_star__slash_MAPK_star__cplx [geometry]: initial 0
- MKP_minus_1 [geometry]: initial 0.0032
- MKP_minus_1_slash_MKP1_minus_tyr_minus_deph_slash_MKP1_minus_tyr_minus_deph_cplx [geometry]: initial 0
- MKP_minus_1_slash_MKP1_minus_thr_minus_deph_slash_MKP1_minus_thr_minus_deph_cplx [geometry]: initial 0
- PPhosphatase2A [geometry]: initial 0.224
- PPhosphatase2A_slash_craf_minus_deph_slash_craf_minus_deph_cplx [geometry]: initial 0
- PPhosphatase2A_slash_MAPKK_minus_deph_slash_MAPKK_minus_deph_cplx [geometry]: initial 0
- PPhosphatase2A_slash_MAPKK_minus_deph_minus_ser_slash_MAPKK_minus_deph_minus_ser_cplx [geometry]: initial 0
- PPhosphatase2A_slash_craf_star__star__minus_deph_slash_craf_star__star__minus_deph_cplx [geometry]: initial 0
- PLA2_slash_PLA2_minus_cytosolic [geometry]: initial 0.4
- PLA2_slash_PLA2_minus_Ca_star_ [geometry]: initial 0
- PLA2_slash_PLA2_minus_Ca_star__slash_kenz_slash_kenz_cplx [geometry]: initial 0
- PLA2_slash_PIP2_minus_PLA2_star_ [geometry]: initial 0
- PLA2_slash_PIP2_minus_PLA2_star__slash_kenz_slash_kenz_cplx [geometry]: initial 0
- PLA2_slash_PIP2_minus_Ca_minus_PLA2_star_ [geometry]: initial 0
- PLA2_slash_PIP2_minus_Ca_minus_PLA2_star__slash_kenz_slash_kenz_cplx [geometry]: initial 0
- PLA2_slash_DAG_minus_Ca_minus_PLA2_star_ [geometry]: initial 0
- PLA2_slash_DAG_minus_Ca_minus_PLA2_star__slash_kenz_slash_kenz_cplx [geometry]: initial 0
- PLA2_slash_PLA2_star__minus_Ca [geometry]: initial 0
- PLA2_slash_PLA2_star__minus_Ca_slash_kenz_slash_kenz_cplx [geometry]: initial 0
- PLA2_slash_PLA2_star_ [geometry]: initial 0
- Ras_slash_inact_minus_GEF [geometry]: initial 0.1
- Ras_slash_GEF_star_ [geometry]: initial 0
- Ras_slash_GEF_star__slash_GEF_star__minus_act_minus_ras_slash_GEF_star__minus_act_minus_ras_cplx [geometry]: initial 0
- Ras_slash_GTP_minus_Ras [geometry]: initial 0
- Ras_slash_GDP_minus_Ras [geometry]: initial 0.2
- Ras_slash_GAP_star_ [geometry]: initial 0
- Ras_slash_GAP [geometry]: initial 0.002
- Ras_slash_GAP_slash_GAP_minus_inact_minus_ras_slash_GAP_minus_inact_minus_ras_cplx [geometry]: initial 0
- DAG [geometry]: initial 11.661; fixed. Baseline is 11.661 from running combined model to steady state. See ALL/NOTES for 23 Apr 1998.
- Ca [geometry]: initial 0.08; fixed
- PLA2_slash_APC [geometry]: initial 30; fixed. arachodonylphosphatidylcholine is the favoured substrate from Wijkander and Sundler, JBC 202 pp 873-880, 1991. Their assay used 30 uM substrate, which is what the kinetics in this model are based on. For the later model we should locate a more realistic value for APC.
- temp_minus_PIP2 [geometry]: initial 2.5; fixed. This isn\'t explicitly present in the M&L model, but is obviously needed. I assume its conc is fixed at 1uM for now, which is a bit high. PLA2 is stim 7x by PIP2 @ 0.5 uM (Leslie and Channon BBA 1045:261(1990) Leslie and Channon say PIP2 is present at 0.1 - 0.2mol% range in membs, which comes to 50 nM. Ref is Majerus et al Cell 37 pp 701-703 1984 Lets use a lower level of 30 nM, same ref....
- PKC_minus_active [geometry]: initial 2.12217e-16; fixed

Reactions
1. PKC_slash_PKC_minus_act_minus_by_minus_Ca: PKC_slash_PKC_minus_cytosolic [geometry] + Ca [geometry] <=> PKC_slash_PKC_minus_Ca [geometry]
   rate = kf * PKC_slash_PKC_minus_cytosolic * Ca - kb * PKC_slash_PKC_minus_Ca
   with kf = 6e-13 litre^2 10^-6 mole^-1 second^-1, kb = 5e-13 litre second^-1
   Need est of rate of assoc of Ca and PKC. Assume it is fast The original parameter-searched kf of 439.4 has been scaled by 1/6e8 to account for change of units to n. Kf now 8.16e-7, kb=.6085 Raised kf to 1e-6 to match Ca curve, kb to .5
2. PKC_slash_PKC_minus_act_minus_by_minus_DAG: DAG [geometry] + PKC_slash_PKC_minus_Ca [geometry] <=> PKC_slash_PKC_minus_Ca_minus_DAG [geometry]
   rate = kf * DAG * PKC_slash_PKC_minus_Ca - kb * PKC_slash_PKC_minus_Ca_minus_DAG
   with kf = 7.9998e-15 litre^2 10^-6 mole^-1 second^-1, kb = 8.6348e-12 litre second^-1
   Need est of rate. Assume it is fast Obtained from param search kf raised 10 X : see Shinomura et al PNAS 88 5149-5153 1991. kf changed from 3.865e-7 to 2.0e-7 in line with closer analysis of Shinomura data. 26 June 1996: Corrected DAG data: reduce kf 15x from 2e-7 to 1.333e-8
3. PKC_slash_PKC_minus_Ca_minus_to_minus_memb: PKC_slash_PKC_minus_Ca [geometry] <=> PKC_slash_PKC_minus_Ca_minus_memb_star_ [geometry]
   rate = kf * PKC_slash_PKC_minus_Ca - kb * PKC_slash_PKC_minus_Ca_minus_memb_star_
   with kf = 1.2705e-12 litre second^-1, kb = 3.5026e-12 litre second^-1
4. PKC_slash_PKC_minus_DAG_minus_to_minus_memb: PKC_slash_PKC_minus_Ca_minus_DAG [geometry] <=> PKC_slash_PKC_minus_DAG_minus_memb_star_ [geometry]
   rate = kf * PKC_slash_PKC_minus_Ca_minus_DAG - kb * PKC_slash_PKC_minus_DAG_minus_memb_star_
   with kf = 1e-12 litre second^-1, kb = 1e-13 litre second^-1
   Raise kb from .087 to 0.1 to match data from Shinomura et al. Lower kf from 1.155 to 1.0 to match data from Shinomura et al.
5. PKC_slash_PKC_minus_act_minus_by_minus_Ca_minus_AA: PKC_slash_PKC_minus_Ca [geometry] + AA [geometry] <=> PKC_slash_PKC_minus_Ca_minus_AA_star_ [geometry]
   rate = kf * PKC_slash_PKC_minus_Ca * AA - kb * PKC_slash_PKC_minus_Ca_minus_AA_star_
   with kf = 1.2e-15 litre^2 10^-6 mole^-1 second^-1, kb = 1e-13 litre second^-1
   Schaechter and Benowitz We have to increase Kf for conc scaling Changed kf to 2e-9 on Sept 19, 94. This gives better match.
6. PKC_slash_PKC_minus_act_minus_by_minus_DAG_minus_AA: PKC_slash_PKC_minus_DAG_minus_AA [geometry] <=> PKC_slash_PKC_minus_DAG_minus_AA_star_ [geometry]
   rate = kf * PKC_slash_PKC_minus_DAG_minus_AA - kb * PKC_slash_PKC_minus_DAG_minus_AA_star_
   with kf = 2e-12 litre second^-1, kb = 2e-13 litre second^-1
   Assume slowish too. Schaechter and Benowitz
7. PKC_slash_PKC_minus_basal_minus_act: PKC_slash_PKC_minus_cytosolic [geometry] <=> PKC_slash_PKC_minus_basal_star_ [geometry]
   rate = kf * PKC_slash_PKC_minus_cytosolic - kb * PKC_slash_PKC_minus_basal_star_
   with kf = 1e-12 litre second^-1, kb = 5e-11 litre second^-1
   Initial basal levels were set by kf = 1, kb = 20. In model, though, the basal levels of PKC activity are higher.
8. PKC_slash_PKC_minus_act_minus_by_minus_AA: AA [geometry] + PKC_slash_PKC_minus_cytosolic [geometry] <=> PKC_slash_PKC_minus_AA_star_ [geometry]
   rate = kf * AA * PKC_slash_PKC_minus_cytosolic - kb * PKC_slash_PKC_minus_AA_star_
   with kf = 1.2e-16 litre^2 10^-6 mole^-1 second^-1, kb = 1e-13 litre second^-1
   Raise kf from 1.667e-10 to 2e-10 to get better match to data.
9. PKC_slash_PKC_minus_n_minus_DAG: PKC_slash_PKC_minus_cytosolic [geometry] + DAG [geometry] <=> PKC_slash_PKC_minus_DAG [geometry]
   rate = kf * PKC_slash_PKC_minus_cytosolic * DAG - kb * PKC_slash_PKC_minus_DAG
   with kf = 6e-16 litre^2 10^-6 mole^-1 second^-1, kb = 1e-13 litre second^-1
   kf raised 10 X based on Shinomura et al PNAS 88 5149-5153 1991 closer analysis of Shinomura et al: kf now 1e-8 (was 1.66e-8). Further tweak. To get sufficient AA synergy, increase kf to 1.5e-8 26 June 1996: Corrected DAG levels: reduce kf by 15x from 1.5e-8 to 1e-9
10. PKC_slash_PKC_minus_n_minus_DAG_minus_AA: PKC_slash_PKC_minus_DAG [geometry] + AA [geometry] <=> PKC_slash_PKC_minus_DAG_minus_AA [geometry]
   rate = kf * PKC_slash_PKC_minus_DAG * AA - kb * PKC_slash_PKC_minus_DAG_minus_AA
   with kf = 1.8e-14 litre^2 10^-6 mole^-1 second^-1, kb = 2e-12 litre second^-1
   Reduced kf to 0.66X to match Shinomura et al data. Initial: kf = 3.3333e-9 New: 2e-9 Newer: 2e-8 kb was 0.2 now 2.
11. Ras_minus_act_minus_craf: MAPK_slash_craf_minus_1_star_ [geometry] + Ras_slash_GTP_minus_Ras [geometry] <=> MAPK_slash_Raf_minus_GTP_minus_Ras_star_ [geometry]
   rate = kf * MAPK_slash_craf_minus_1_star_ * Ras_slash_GTP_minus_Ras - kb * MAPK_slash_Raf_minus_GTP_minus_Ras_star_
   with kf = 2.4e-11 litre^2 10^-6 mole^-1 second^-1, kb = 5e-13 litre second^-1
   Assume the binding is fast and is limited only by the amount of Ras* available. So kf = kb/[craf-1] If kb is 1/sec, then kf = 1/0.2 uM = 1/(0.2 * 6e5) = 8.3e-6 Later: Raise it by 10 X to 4e-5 From Hallberg et al JBC 269:6 3913-3916 1994, 3% of cellular Raf is complexed with Ras. So we raise kb 4 x to 4 This step needed to memb-anchor and activate Raf: Leevers et al Nature 369 411-414
12. PLA2_slash_PLA2_minus_Ca_minus_act: PLA2_slash_PLA2_minus_cytosolic [geometry] + Ca [geometry] <=> PLA2_slash_PLA2_minus_Ca_star_ [geometry]
   rate = kf * PLA2_slash_PLA2_minus_cytosolic * Ca - kb * PLA2_slash_PLA2_minus_Ca_star_
   with kf = 1.00002e-12 litre^2 10^-6 mole^-1 second^-1, kb = 1e-13 litre second^-1
   Leslie and Channon BBA 1045 (1990) 261-270 fig6 pp267.
13. PLA2_slash_PIP2_minus_PLA2_minus_act: temp_minus_PIP2 [geometry] + PLA2_slash_PLA2_minus_cytosolic [geometry] <=> PLA2_slash_PIP2_minus_PLA2_star_ [geometry]
   rate = kf * temp_minus_PIP2 * PLA2_slash_PLA2_minus_cytosolic - kb * PLA2_slash_PIP2_minus_PLA2_star_
   with kf = 1.2e-15 litre^2 10^-6 mole^-1 second^-1, kb = 5e-13 litre second^-1
14. PLA2_slash_PIP2_minus_Ca_minus_PLA2_minus_act: temp_minus_PIP2 [geometry] + PLA2_slash_PLA2_minus_Ca_star_ [geometry] <=> PLA2_slash_PIP2_minus_Ca_minus_PLA2_star_ [geometry]
   rate = kf * temp_minus_PIP2 * PLA2_slash_PLA2_minus_Ca_star_ - kb * PLA2_slash_PIP2_minus_Ca_minus_PLA2_star_
   with kf = 1.2e-14 litre^2 10^-6 mole^-1 second^-1, kb = 1e-13 litre second^-1
15. PLA2_slash_DAG_minus_Ca_minus_PLA2_minus_act: DAG [geometry] + PLA2_slash_PLA2_minus_Ca_star_ [geometry] <=> PLA2_slash_DAG_minus_Ca_minus_PLA2_star_ [geometry]
   rate = kf * DAG * PLA2_slash_PLA2_minus_Ca_star_ - kb * PLA2_slash_DAG_minus_Ca_minus_PLA2_star_
   with kf = 3e-15 litre^2 10^-6 mole^-1 second^-1, kb = 4e-12 litre second^-1
   27 June 1996 Scaled kf down by 0.015 from 3.33e-7 to 5e-9 to fit with revised DAG estimates and use of mole-fraction to calculate eff on PLA2.
16. PLA2_slash_Degrade_minus_AA: AA [geometry] <=> PLA2_slash_APC [geometry]
   rate = kf * AA - kb * PLA2_slash_APC
   with kf = 4e-13 litre second^-1, kb = 0 litre second^-1
   I need to check if the AA degradation pathway really leads back to APC. Anyway, it is a convenient buffered pool to dump it back into. For the purposes of the full model we use a rate of degradation of 0.2/sec Raised decay to 0.4 : see PLA35.g notes for Feb17
17. PLA2_slash_PLA2_star__minus_Ca_minus_act: PLA2_slash_PLA2_star_ [geometry] + Ca [geometry] <=> PLA2_slash_PLA2_star__minus_Ca [geometry]
   rate = kf * PLA2_slash_PLA2_star_ * Ca - kb * PLA2_slash_PLA2_star__minus_Ca
   with kf = 6e-12 litre^2 10^-6 mole^-1 second^-1, kb = 1e-13 litre second^-1
   To start off, same kinetics as the PLA2-Ca-act direct pathway. Oops ! Missed out the Ca input to this pathway first time round. Let\'s raise the forward rate about 3x to 5e-6. This will let us reduce the rather high rates we have used for the kenz on PLA2*-Ca. In fact, it may be that the rates are not that different, just that this pathway for getting the PLA2 to the memb is more efficien....
18. PLA2_slash_dephosphorylate_minus_PLA2_star_: PLA2_slash_PLA2_star_ [geometry] <=> PLA2_slash_PLA2_minus_cytosolic [geometry]
   rate = kf * PLA2_slash_PLA2_star_ - kb * PLA2_slash_PLA2_minus_cytosolic
   with kf = 1.7e-13 litre second^-1, kb = 0 litre second^-1
19. Ras_slash_dephosph_minus_GEF: Ras_slash_GEF_star_ [geometry] <=> Ras_slash_inact_minus_GEF [geometry]
   rate = kf * Ras_slash_GEF_star_ - kb * Ras_slash_inact_minus_GEF
   with kf = 1e-12 litre second^-1, kb = 0 litre second^-1
20. Ras_slash_Ras_minus_intrinsic_minus_GTPase: Ras_slash_GTP_minus_Ras [geometry] <=> Ras_slash_GDP_minus_Ras [geometry]
   rate = kf * Ras_slash_GTP_minus_Ras - kb * Ras_slash_GDP_minus_Ras
   with kf = 1e-16 litre second^-1, kb = 0 litre second^-1
   This is extremely slow (1e-4), but it is significant as so little GAP actually gets complexed with it that the total GTP turnover rises only by 2-3 X (see Gibbs et al, JBC 265(33) 20437-20422) and Eccleston et al JBC 268(36) 27012-27019 kf = 1e-4
21. Ras_slash_dephosph_minus_GAP: Ras_slash_GAP_star_ [geometry] <=> Ras_slash_GAP [geometry]
   rate = kf * Ras_slash_GAP_star_ - kb * Ras_slash_GAP
   with kf = 1e-13 litre second^-1, kb = 0 litre second^-1
   Assume a reasonably good rate for dephosphorylating it, 1/sec
22. PKC_minus_active_slash_PKC_minus_act_minus_raf_1: MAPK_slash_craf_minus_1 [geometry] + PKC_minus_active [geometry] <=> PKC_minus_active_slash_PKC_minus_act_minus_raf_slash_PKC_minus_act_minus_raf_cplx [geometry]
   rate = k1 * MAPK_slash_craf_minus_1 * PKC_minus_active - k2 * PKC_minus_active_slash_PKC_minus_act_minus_raf_slash_PKC_minus_act_minus_raf_cplx
   with k1 = 3e-13 litre^2 10^-6 mole^-1 second^-1, k2 = 1.6e-11 litre second^-1
   Rate consts from Chen et al Biochem 32, 1032 (1993) k3 = k2 = 4 k1 = 9e-5 recalculated gives 1.666e-5, which is not very different. Looks like k3 is rate-limiting in this case: there is a huge amount of craf locked up in the enz complex. Let us assume a 10x higher Km, ie, lower affinity. k1 drops by 10x. Also changed k2 to 4x k3. Lowerd k1 to 1e-6 to balance 10X DAG sensitivity of PKC
23. PKC_minus_active_slash_PKC_minus_act_minus_raf_2: PKC_minus_active_slash_PKC_minus_act_minus_raf_slash_PKC_minus_act_minus_raf_cplx [geometry] => MAPK_slash_craf_minus_1_star_ [geometry] + PKC_minus_active [geometry]
   rate = k3 * PKC_minus_active_slash_PKC_minus_act_minus_raf_slash_PKC_minus_act_minus_raf_cplx
   with k3 = 4e-12 litre second^-1
24. PKC_minus_active_slash_PKC_minus_inact_minus_GAP_1: Ras_slash_GAP [geometry] + PKC_minus_active [geometry] <=> PKC_minus_active_slash_PKC_minus_inact_minus_GAP_slash_PKC_minus_inact_minus_GAP_cplx [geometry]
   rate = k1 * Ras_slash_GAP * PKC_minus_active - k2 * PKC_minus_active_slash_PKC_minus_inact_minus_GAP_slash_PKC_minus_inact_minus_GAP_cplx
   with k1 = 6e-12 litre^2 10^-6 mole^-1 second^-1, k2 = 1.6e-11 litre second^-1
   Rate consts copied from PCK-act-raf This reaction inactivates GAP. The idea is from the Boguski and McCormick review.
25. PKC_minus_active_slash_PKC_minus_inact_minus_GAP_2: PKC_minus_active_slash_PKC_minus_inact_minus_GAP_slash_PKC_minus_inact_minus_GAP_cplx [geometry] => Ras_slash_GAP_star_ [geometry] + PKC_minus_active [geometry]
   rate = k3 * PKC_minus_active_slash_PKC_minus_inact_minus_GAP_slash_PKC_minus_inact_minus_GAP_cplx
   with k3 = 4e-12 litre second^-1
26. PKC_minus_active_slash_PKC_minus_act_minus_GEF_1: Ras_slash_inact_minus_GEF [geometry] + PKC_minus_active [geometry] <=> PKC_minus_active_slash_PKC_minus_act_minus_GEF_slash_PKC_minus_act_minus_GEF_cplx [geometry]
   rate = k1 * Ras_slash_inact_minus_GEF * PKC_minus_active - k2 * PKC_minus_active_slash_PKC_minus_act_minus_GEF_slash_PKC_minus_act_minus_GEF_cplx
   with k1 = 6e-12 litre^2 10^-6 mole^-1 second^-1, k2 = 1.6e-11 litre second^-1
   Rate consts from PKC-act-raf. This reaction activates GEF. It can lead to at least 2X stim of ras, and a 2X stim of MAPK over and above that obtained via direct phosph of c-raf. Note that it is a push-pull reaction, and there is also a contribution through the phosphorylation and inactivation of GAPs. The original PKC-act-raf rate consts are too fast. We lower K1 by 10 X
27. PKC_minus_active_slash_PKC_minus_act_minus_GEF_2: PKC_minus_active_slash_PKC_minus_act_minus_GEF_slash_PKC_minus_act_minus_GEF_cplx [geometry] => Ras_slash_GEF_star_ [geometry] + PKC_minus_active [geometry]
   rate = k3 * PKC_minus_active_slash_PKC_minus_act_minus_GEF_slash_PKC_minus_act_minus_GEF_cplx
   with k3 = 4e-12 litre second^-1
28. MAPK_slash_MAPKK_star__slash_MAPKKtyr_1: MAPK_slash_MAPK [geometry] + MAPK_slash_MAPKK_star_ [geometry] <=> MAPK_slash_MAPKK_star__slash_MAPKKtyr_slash_MAPKKtyr_cplx [geometry]
   rate = k1 * MAPK_slash_MAPK * MAPK_slash_MAPKK_star_ - k2 * MAPK_slash_MAPKK_star__slash_MAPKKtyr_slash_MAPKKtyr_cplx
   with k1 = 1.62e-11 litre^2 10^-6 mole^-1 second^-1, k2 = 6e-13 litre second^-1
   The actual MAPKK is 2 forms from Seger et al JBC 267:20 14373(1992) Vmax = 150nmol/min/mg From Haystead et al FEBS 306(1):17-22 we get Km=46.6nM for at least one of the phosphs. Putting these together: k3=0.15/sec, scale to get k2=0.6. k1=0.75/46.6nM=2.7e-5

This is Bhalla1999_3d_fold_model (BioModels MODEL9071122126).

Publication: PMID 9888852 (part 1 of 2)